Embryonic stem cell-specific SWI/SNF
Type: complex
Organism: Homo sapiens
Identifier: SIGNOR-C484
Members: ARID1A, ACTL6A, SMARCA4, ACTB, SMARCB1, BCL7A, PHF10, BCL7C, DPF2, SMARCC1, SMARCE1, SMARCD1, BCL7B

Targets:
Embryonic stem cell-specific SWI/SNF (complex) up-regulates Epigenetic_regulation (phenotype) (indirect). PMID 19279220
Embryonic stem cell-specific SWI/SNF (complex) up-regulates Pluripotency (phenotype) (indirect). PMID 19279220